Lymphoid cell lines
Organism: Homo sapiens
Source: UniProt tissue, tissue

Members (3):
- DENND2B, RAB33A, SRPK1